Interleukin-27 signaling

Organism: Homo sapiens
Source: Reactome R-HSA-9020956; GO: interleukin-27-mediated signaling pathway (GO:0070106)

Interleukin-27 (IL27) is a heterodimeric cytokine that contains Epstein-Barr virus–induced gene 3 (EBI3) and IL27p28 (IL27). It signals through a receptor composed of Interleukin-6 receptor subunit beta (IL6ST, gp130), which is utilized by many cytokines, and Interleukin-27 receptor subunit alpha (IL27RA, WSX-1, TCCR) (Yoshida & Hunter 2015).
Evidence (PubMed): 25861977

Part of: Interleukin-12 family signaling

Steps (the source gives no order; links and order are inferred where one step's product is used by another), forming a cycle whose starting point here is arbitrary:

Step 1. CANX binds EBI3
Inputs: CANX + EBI3
Outputs: CANX:EBI3
Location: endoplasmic reticulum lumen
Calnexin (CANX or p95 calnexin) binds Interleukin-27 subunit beta (EBI3, IL27B). In human cell lines (BL30, BL41, Louckes, BJAB, P3HR1) most newly synthesized EBI3 is retained in the endoplasmic reticulum (ER) in an endoglycosidase H-sensitive form (Devergne et al. 1996, 1997), bound to CANX and a 60-kDa protein and transiently with a p75-kDa protein, both ignored here). EBI3 can be released by itself but the association with CANX prevents this, the complex is retained in the ER. The co-expression of other interleukin subunits enables the release of EBI3 in a complex with Interleukin-27 subunit alpha (IL27) (Devergne et al. 1996).
Where:
  CANX:EBI3 = complex of CANX, EBI3
Evidence (PubMed): 9342359, 8483502, 8551575
Next: step 2
Leads on, in another pathway, to: EBI3:CANX binds IL12A (in Interleukin-35 Signalling)

Step 2. EBI3:CANX binds IL27
Inputs: CANX:EBI3 + IL27
Outputs: CANX:EBI3:IL27
Location: endoplasmic reticulum lumen
Interleukin 27 subunit alpha (IL27, IL-27p28) binds Interleukin 27 subunit beta (EBI3) forming the Interleukin 27 heterodimeric complex (IL27:EBI3). When expressed alone, human EBI3 is associated with the endoplasmic reticulum (ER) resident molecular chaperone calnexin (CANX) and is retained in the ER (Devergne et al 1996). Co expression of IL27 and EBI3 enables formation of IL27:EBI3, allowing secretion (Pflanz et al. 2002).
This is a Black Box event because there is not reported which reaction occurs first: the association of IL27 to EBI3:CANX and later the Interleukin 27 heterodimeric protein formation or first the dissociation of EBI3 from CANX and later formation of the Interleukin 27 heterodimeric protein formation. Since the EBI3 is retained in the endoplasmic reticulum as a complex with CANX (Devergne et al. 1996), and the co expression of IL27 and EBI3 enable the formation of the Interleukin 27 heterodimeric complex formation, allowing secretion of this protein (Pflanz et al. 2002).
Where:
  CANX:EBI3:IL27 = complex of CANX:EBI3, IL27
Evidence (PubMed): 12121660, 8551575
Next: step 3

Step 3. CANX dissociates from IL27:EBI3
Inputs: CANX:EBI3:IL27
Outputs: CANX + IL27:EBI3
Location: endoplasmic reticulum lumen
Interleukin 27 subunit alpha (IL27, IL-27p28) binds Interleukin 27 subunit beta (EBI3) forming the Interleukin 27 heterodimeric complex (IL27:EBI3). When expressed alone, human EBI3 is associated with the endoplasmic reticulum (ER) resident molecular chaperone calnexin (CANX) and is retained in the ER (Devergne et al. 1997). Co expression of IL27 and EBI3 enables formation of IL27:EBI3, allowing secretion (Pflanz et al. 2002).
This is a Black Box event because there is not reported which reaction occurs first: the association of IL27 to EBI3:CANX and later the Interleukin 27 heterodimeric protein formation or first the dissociation of EBI3 from CANX and later formation of the Interleukin 27 heterodimeric protein formation.
Where:
  IL27:EBI3 = complex of EBI3, IL27
Evidence (PubMed): 12121660, 9342359
Next: step 4, step 1

Step 4. IL27:EBI3 (IL27) is secreted to the extracellular space
Inputs: IL27:EBI3 [endoplasmic reticulum lumen]
Outputs: IL27:EBI3 [extracellular region]
When Interleukin-27 subunit beta (EBI3) was expressed in cells, it accumulated in the endoplasmic reticulum and associated with the molecular chaperone calnexin(CANX), indicating that subsequent processing and secretion might be dependent on association with a second subunit (Devergne et al.1996)
Interleukin-27 subunit alpha (IL27) coexpressed with EBI3 permitted secretion as a soluble complex (Pflanz et al. 2002)
This is a black box event because there is not reported evidene about the mechanism of the traslocation of the IL-27 heterodimer from the endoplasmic reticulum to the extracellular region.
Evidence (PubMed): 12121660, 8551575
Next: step 9

Step 5. sIL27RA translocates from the cytoplasm to the extracellular region
Inputs: sIL27RA [cytoplasm]
Outputs: sIL27RA [extracellular region]
Inferred from mouse:
Mouse Soluble isoform of Interleukin-27 receptor alpha subunit (sIl27ra or WSX-1) can be produced by two mechanisms. There is experimental evidence of expression of sIl27ra in primary cortical neurons (PCNs) (Hashimoto et al. 2010). Human sIL27RA is produced by activated CD4(+) and CD8(+) T cells, B cells, myeloid cells and various cell lines.
sIL27RA is released as two N-glycosylated variants of around 90 and 70 kDa. Production is inhibited by the metalloprotease inhibitors GM6001 (galardin, ilomastat) and Tumor necrosis factor-alpha processing inhibitor-0 (TAPI-0). sIL27RA is a natural antagonist of Interleukin-27 (Dietrich et al. 2014)
As the origin of sIL27RA is unclear this is a black box event.
Evidence (PubMed): 24771852, 19703422
Next: step 9

Step 6. JAK1,JAK2,(TYK2) bind IL6ST
Inputs: IL6ST [plasma membrane] + JAK1, JAK2, (TYK2) [cytosol]
Outputs: IL6ST:JAK1, JAK2, (TYK2) [plasma membrane]
The tyrosine kinases JAK1, JAK2 and Tyk2 associate with the cytoplasmic domain of the interleukin-6 receptor β subunit (IL6ST, GP130) (Stahl et al. 1994), via interactions with the membrane proximal Box1/Box2 region, motifs conserved amongst many cytokine receptors. This region of IL6ST is sufficient for JAK activation (Narazaki et al. 1994). The interbox region is also involved in JAK binding (Haan et al. 2000). This is a strong and stable association considered to be constitutive (Heinrich et al. 2003). The N-terminal region of JAK1 contains a FERM domain that is crucial for receptor association (Haan et al. 2001, Hilkens et al. 2001). Interleukin-6 (IL6) induces rapid phosphorylation and activation of JAK1, JAK2 and TYK2 in cells (Guschin et al. 1995), but experiments in JAK1-deficient cell lines (Guschin et al. 1995) and Jak1 -/- mice (Rodig et al. 1998) where IL6-induced responses (Il6st phosphorylation and activation of Stat1 and Stat3) were greatly impaired, suggest that JAK1 is the key kinase for signal transduction. One possible model is that JAK1 associates with IL6ST and triggers downstream events, but requires either JAK2 or TYK2 for efficient activation or ligand-induced dimerization of the receptor complex.
Where:
  JAK1, JAK2, (TYK2) = any of JAK1, JAK2, TYK2
  IL6ST:JAK1, JAK2, (TYK2) = complex of IL6ST, JAK1, JAK2, (TYK2)
Evidence (PubMed): 7537214, 11557047, 8272873, 10861237, 12773095, 8134389, 11468294, 9590172
Next: step 9
Leads on, in another pathway, to: gp130:JAKs bind CNTFR (in IL-6-type cytokine receptor ligand interactions); IL6:IL6R binds IL6ST:JAKs (in Activation of STAT3 by cadherin engagement); IL35 binds IL-12RB2:IL6ST receptor (in Interleukin-35 Signalling); IL6:sIL6R binds to JAKs:IL6RB (gp130) (in Activation of STAT3 by cadherin engagement); IL35 binds IL6ST:IL6ST receptor (in Interleukin-35 Signalling)

Step 7. IL27 translocates from the cytosol to the extracellular space
Inputs: IL27 [cytosol]
Outputs: IL27 [extracellular region]
Inferred from mouse:
Experiments in cells transfected with mouse Interleukin 27 subunit beta (Ebi3) and Interleukin 27 subunit alpha (Il27, IL27p28) showed that Il27 can be secreted as a monomer, whereas mouse Ebi3 protein is secreted only as heterodimers with Il27 (Shimozato et al. 2009). Il27, independently of Ebi3, can antagonize cytokine signaling through Interleukin 6 receptor subunit beta (Il6st, gp130) and Interleukin 6 (Il6) mediated production of Interleukin 17 (Il17) and Interleukin 10 (Il10) (Stumhofer et al. 2010).
This reaction is a black box event because the mechanism of Il27 translocation is unknown.
Evidence (PubMed): 19740343, 21057510
Next: step 10

Step 8. IL27RA binds JAK1
Inputs: IL27RA [plasma membrane] + JAK1 [cytosol]
Outputs: IL27RA:JAK1 [plasma membrane]
Inferred from mouse:
The cytoplasmic domain of Interleukin-27 receptor subunit alpha (Il27ra) has a Box-1 motif which is important for binding to the Janus kinase family of proteins (Sprecher et al. 1998). Mouse Interleukin-27 receptor alpha (Il27ra, WSX-1) has been shown to directly associate with Tyrosine-protein kinase JAK1 (Jak1) as well as Signal transducer and activator of transcription 1-alpha/beta (Stat1) . Coimmunoprecipitation studies and pull-down assays suggest that the Il27ra directly associates with Jak1 and that one of its tyrosine residues provides a docking site for Stat1 when phosphorylated (Takeda et al. 2003).
Where:
  IL27RA:JAK1 = complex of IL27RA, JAK1
Evidence (PubMed): 12734330, 9600072
Next: step 9
Leads on, in another pathway, to: IL35 binds IL27RA:IL12RB2 receptor (in Interleukin-35 Signalling)

Step 9. IL27:EBI3 binds IL27RA:IL6ST
Inputs: IL27:EBI3 [extracellular region] + IL6ST:JAK1, JAK2, (TYK2) [plasma membrane] + IL27RA:JAK1 [plasma membrane]
Outputs: IL27:EBI3:IL27RA:JAK1:IL6ST:JAK1,JAK2,(TYK2) [plasma membrane]
Negative regulators: sIL27RA [extracellular region]
Interleukin-27 is a heterodimer composed of Interleukin-27 subunit alpha (IL27) and Epstein-Barr virus-induced gene 3 (EBI3). It binds to the Interleukin-27 heterodimeric receptor, which is composed of Interleukin-27 receptor subunit alpha (IL27RA, WSX-1) and Interleukin-6 receptor subunit beta (IL6ST, gp130). IL6ST is a signal transducing protein that is a component of several other cytokine receptors including the Interleukin-6 and Interleukin-11 receptors (Pflanz et al. 2004). In the absence of IL27RA, Interleukin-27 can bind to IL6ST but with low affinity (Jia et al. 2016).
Regulation: IL27RA can be cleaved releasing a soluble form (sIL27RA) that can bind to Interleukin-27 and antagonize Interleukin-27 binding to its heterodimer receptor (Dietrich et al. 2014).
A naturally occurring soluble form of Interleukin-27 receptor subunit, alpha(IL-27Ralpha) is termed soluble Interleukin-27 receptor subunit alpha (sIL-27Ralpha)and it is produced by human activated CD4(+) and CD8(+) T cells, B cells, myeloid cells, and various cell lines. Importantly, natural sIL-27Ralpha binds rIL-27(the heterodimer composed of the Interleukin-27 subunit alpha and Interleukin-27 subunit beta), inhibits IL-27 binding to its cell surface receptor and is a potent inhibitor of IL-27 signaling, as shown by its ability to specifically block IL-27-mediated STAT activation, at low molar excess over IL-27.
Where:
  IL27:EBI3:IL27RA:JAK1:IL6ST:JAK1,JAK2,(TYK2) = complex of IL27:EBI3, IL6ST:JAK1, JAK2, (TYK2), IL27RA:JAK1
Evidence (PubMed): 27119567, 24771852, 14764690
Next: step 11, step 10

Step 10. Interleukin-27 dissociates from Interleukin-27 receptor
Inputs: IL27:EBI3:IL27RA:JAK1:IL6ST:JAK1,JAK2,(TYK2) [plasma membrane]
Outputs: IL27:EBI3 [extracellular region] + IL6ST:JAK1, JAK2, (TYK2) [plasma membrane] + IL27RA:JAK1 [plasma membrane]
Negative regulators: IL27 [extracellular region]
Interleukin-27 heterodimer (IL27) binds a heterodimeric receptor formed by Interleukin-27 subunit alpha (IL27RA) and Interleukin-6 receptor subunit beta (IL6ST, gp130). In the absence of IL27RA IL27 can bind IL6ST with low affinity. Dissociation rate constants for binding of IL27 to the heterodimeric receptor indicate a slow dissociation rate, resulting in very high binding affinity. Blocking both receptor chains completely blocks IL27 induced STAT1 and STAT3 phosphorylation and IL27 induced proliferation (Jia et al. 2016).
Evidence (PubMed): 27119567
Next: step 9

Step 11. JAK1, JAK2, TYK2 in IL27:EBI3:IL27RA:JAK1:IL6ST:(JAK1,JAK2,TYK2) are phosphorylated
Inputs: IL27:EBI3:IL27RA:JAK1:IL6ST:JAK1,JAK2,(TYK2) [plasma membrane] + 4 ATP [cytosol]
Outputs: 4 ADP [cytosol] + IL27:EBI3:IL27RA:p-JAK1:IL6ST:p-JAK1,p-JAK2,p-TYK2 [plasma membrane]
Catalysed by: IL27:EBI3:IL27RA:JAK1:IL6ST:JAK1,JAK2,(TYK2) [plasma membrane], transmembrane receptor protein tyrosine kinase activity (EC 2.7.10.1)
Interleukin 27 phosphorylates/activates Tyrosine protein kinase JAK2 (JAK2) , non receptor tyrosine protein kinase TYK2 (TYK2) and Tyrosine protein kinase JAK1 (JAK1) (Kanda & Watanabe 2008). JAK1 interacts with IL27RA (Takeda et al 2003 )
As the phosphorylation required for Interleukin 27 induced activation are not clear, this is represented here as a black box event.
Where:
  IL27:EBI3:IL27RA:p-JAK1:IL6ST:p-JAK1,p-JAK2,p-TYK2 = complex of IL27RA:p-JAK1, IL27:EBI3, IL6ST:(p-JAK1:p-JAK2:p-TYK2)
  IL27RA:p-JAK1 = complex of p-JAK1 {phosphorylated residue}, IL27RA
  IL6ST:(p-JAK1:p-JAK2:p-TYK2) = complex of IL6ST, p-JAK1:p-JAK2:p-TYK2
  p-JAK1:p-JAK2:p-TYK2 = any of p-JAK2, p-TYK2 {phosphorylated residue}, p-JAK1 {phosphorylated residue}
  p-JAK2: with phosphorylated residue
Evidence (PubMed): 18389480, 12734330
Next: step 12

Step 12. IL27RA and IL6ST are phosphorylated after IL27:IL27 receptor interaction and JAK's phosphorylation
Inputs: IL27:EBI3:IL27RA:p-JAK1:IL6ST:p-JAK1,p-JAK2,p-TYK2 [plasma membrane] + 2 ATP [cytosol]
Outputs: 2 ADP [cytosol] + IL27:EBI3:p-Y611-IL27RA:p-JAK1:p-Y-IL6ST:p-JAK1,p-JAK2,p-TYK2 [plasma membrane]
Catalysed by: IL27:EBI3:IL27RA:p-JAK1:IL6ST:p-JAK1,p-JAK2,p-TYK2 [plasma membrane], transmembrane receptor protein tyrosine kinase activity (EC 2.7.10.1)
Interleukin-27 receptor is formed by Interleukin-27 receptor subunit alpha (IL27RA, WSX-1) and Interleukin-27 receptor subunit beta (IL6ST, gp130). Both subunits can be tyrosine phosphorylated after ligand-receptor interaction (Pflanz et al. 2004, Takeda et al. 2003). There is general agreement that ligand binding to cytokine receptors results in the activation of prebound Jak kinases, which auto- and transphosphorylate then phosphorylate key tyrosine residues on the receptor (O'Shea et al 2002), but for the interleukin-27 receptor the pattern of phosphorylations is not clear, hence this is represented as a black box event.
Where:
  IL27:EBI3:p-Y611-IL27RA:p-JAK1:p-Y-IL6ST:p-JAK1,p-JAK2,p-TYK2 = complex of p-Y-IL6ST:p-JAK1,p-JAK2,p-TYK2, IL27:EBI3, p-Y611-IL27RA:p-JAK1
  p-Y-IL6ST:p-JAK1,p-JAK2,p-TYK2 = complex of p-JAK1:p-JAK2:p-TYK2, p-Y-IL6ST
  p-Y-IL6ST: with O4'-phospho-L-tyrosine
  p-Y611-IL27RA:p-JAK1 = complex of p-JAK1 {phosphorylated residue}, p-Y611-IL27RA
  p-Y611-IL27RA: with O4'-phospho-L-tyrosine at 611
Evidence (PubMed): 18389480, 12734330, 11983158, 14764690
Next: step 13

Step 13. STAT1, STAT3 bind p-Y611-IL27RA from Interleukin-27:Interleukin-27 receptor complex
Inputs: STAT3 [cytosol] + STAT1 [cytosol] + IL27:EBI3:p-Y611-IL27RA:p-JAK1:p-Y-IL6ST:p-JAK1,p-JAK2,p-TYK2 [plasma membrane]
Outputs: IL27:EBI3:p-Y611-IL27RA:p-JAK1:p-Y-IL6ST:p-JAK1,p-JAK2,p-Y-TYK2:STAT1:STAT3 [plasma membrane]
Signal transducer and activator of transcription 1 (STAT1) and STAT3 are both known to be phosphorylated by Interleukin-27 (IL27) in human cells (Hibbert et al 2003 ).
Where:
  IL27:EBI3:p-Y611-IL27RA:p-JAK1:p-Y-IL6ST:p-JAK1,p-JAK2,p-Y-TYK2:STAT1:STAT3 = complex of STAT3, STAT1, IL27:EBI3:p-Y611-IL27RA:p-JAK1:p-Y-IL6ST:p-JAK1,p-JAK2,p-TYK2
Evidence (PubMed): 14565860, 12734330
Next: step 14

Step 14. STAT3 and STAT1 are phosphorylated by JAKs after IL27:IL27R interaction
Inputs: IL27:EBI3:p-Y611-IL27RA:p-JAK1:p-Y-IL6ST:p-JAK1,p-JAK2,p-Y-TYK2:STAT1:STAT3 [plasma membrane] + 2 ATP [cytosol]
Outputs: p-Y701-STAT1:p-Y705-STAT3:IL27:EBI3:p-Y611-IL27RA:p-JAK1:p-Y-IL6ST:p-JAK1,p-JAK2,p-TYK2 [plasma membrane] + 2 ADP [cytosol]
Catalysed by: IL27:EBI3:p-Y611-IL27RA:p-JAK1:p-Y-IL6ST:p-JAK1,p-JAK2,p-Y-TYK2:STAT1:STAT3 [plasma membrane], transmembrane receptor protein tyrosine kinase activity (EC 2.7.10.1)
Signal transducer and activator of transcription 3 (STAT3) and Signal transducer and activator of transcription 1 alpha/beta (STAT1) are phosphorylated after Interleukin-27 (IL27) binds the Interleukin-27 receptor. In Interleukin-2 activated T cells, Interleukin-6 receptor beta subunit (IL6ST, gp130) has STAT3-docking sites, the result of tyrosine phosphorylation by Tyrosine protein-kinase JAK2 (JAK2) and/or Non receptor Tyrosine-protein kinase 2 (TYK2) and JAK1.
In human keratynocytes, Interleukin-12 (IL12) enhanced tyrosine phosphorylation and transcriptional activity of STAT3, possibly mediated by JAK2, which is associated with Interleukin-12 receptor beta 2 subunit (IL12RB2). However Interleukin-23 (IL23) and IL27 did not activate STAT3 in keratinocytes although JAK2 was activated (Kanda & Watanabe 2008)
Inferred from mouse:
As further background, the heterodimeric proteins IL12, IL23 and IL27 activate JAK2 and Non-receptor tyrosine-protein kinase TYK2 (TYK2). IL27 simultaneously activates JAK1. STAT3 is required for IL27 induced up-regulation of c-Myc and Pim-1 and consequent cell proliferation. IL27-induced STAT3 activation is mediated through four tyrosine residues in the YXXQ motif of the cytoplasmic region of IL6ST, as observed with IL6. On the other hand, STAT3 is dispensable for IL27-induced augmentation of Th1 differentiation and IL27 induced supression of proinflammatory cytokine production.
In human keratynocytes IL27 induced both tyrosine phosphorylation and the transcriptional activity of STAT1 in parallel with the activation of JAK1. In IL27-activated naive T cells, the cytoplasmic domain of interleukin-27 receptor alpha subunit (IL27RA, WSX-1) is tyrosine phosphorylated by constitutively associated JAK1, providing a docking site for STAT1 which leads to its phosphorylation and activation by JAK1 (Kanda & Watanabe 2008). Moreover STAT1 silencing in human monocytic THP-1 cells demostrated that IL27 strongly increases STAT1 protein expression. Concomitant with increased STAT1 expression, Interleukin-10 (IL10) induced increased levels of STAT1 tyrosine phosphorylation in monocytes. All of these observations are consistent with results obtained with STAT1-deficient mice, which indicate that STAT1 activation is important for IL27-induced cell proliferation (Owaki et al. 2008).
This is a black box event because the exact mechanism and order of STAT1 and STAT3 binding is unknown.
Where:
  p-Y701-STAT1:p-Y705-STAT3:IL27:EBI3:p-Y611-IL27RA:p-JAK1:p-Y-IL6ST:p-JAK1,p-JAK2,p-TYK2 = complex of p-Y701-STAT1(1-750), p-Y-IL6ST:p-JAK1,p-JAK2,p-TYK2, IL27:EBI3, p-Y705-STAT3(1-770), p-Y611-IL27RA:p-JAK1
  p-Y701-STAT1(1-750): with O4'-phospho-L-tyrosine at 701
  p-Y705-STAT3(1-770): with O4'-phospho-L-tyrosine at 705
Evidence (PubMed): 18389480, 14565860, 18292512
Next: step 15

Step 15. p-Y701-STAT1 and p-Y705-STAT3 dissociate from IL27:IL27 receptor
Inputs: p-Y701-STAT1:p-Y705-STAT3:IL27:EBI3:p-Y611-IL27RA:p-JAK1:p-Y-IL6ST:p-JAK1,p-JAK2,p-TYK2 [plasma membrane]
Outputs: p-Y701-STAT1(1-750) [cytosol] + p-Y705-STAT3(1-770) [cytosol] + IL27:EBI3:p-Y611-IL27RA:p-JAK1:p-Y-IL6ST:p-JAK1,p-JAK2,p-Y-TYK2:STAT1:STAT3 [plasma membrane]
Signal transducer and activator of transcription 1-alpha/beta (STAT1) and Signal transducer and activator of transcription 3 (STAT3) dissociate from the receptor complex after activation.
This is a BlackBox event since the exact mechanism of this dissociation is unknown.
Evidence (PubMed): 22306691, 18389480
Next: step 14, step 16

Step 16. p-STAT1 binds p-STAT3
Inputs: p-Y701-STAT1(1-750) + p-Y705-STAT3(1-770)
Outputs: p-Y701-STAT1:p-Y705-STAT3
Location: cytosol
Monocytes express the Interleukin-27 receptor and in response to Interleukin-27 induce Signal transducer and activator of transcription 1-alpha/beta (STAT1) and STAT3 phosphorylation (Pflanz et al. 2004).
Interleukin-27 can induce formation of STAT1/STAT3 heterodimers (Guzzo et al. 2010, Hirahara et al. 2015). Nuclear factor NF-kappa-B (NFkB) is activated by Interleukin-27 stimulation in response to STAT1/STAT3 activation and is essential for Interleukin-27 to activate the production of cytokines (Guzzo et al. 2010).
Where:
  p-Y701-STAT1:p-Y705-STAT3 = complex of p-Y701-STAT1(1-750), p-Y705-STAT3(1-770)
Evidence (PubMed): 20519510, 25992861, 14764690
Next: step 17

Step 17. p-Y701-STAT1:p-Y705-STAT3 translocates to the nucleus
Inputs: p-Y701-STAT1:p-Y705-STAT3 [cytosol]
Outputs: p-Y701-STAT1:p-Y705-STAT3 [nucleoplasm]
Experiments show the presence of nuclear phosphorylated Signal transducer and activator of transcription 1-alpha/beta:Signal transducer and activator of transcription 3 (STAT1:STAT3) heterodimers after activation by Interleukin-6 or Interleukin-27 (Guzzo et al. 2010, Hirahara et al. 2015).
This event is presented as a black box event because the exact mechanism of translocation is unknown.
Evidence (PubMed): 20519510, 25992861

Step 18. IL27 binds CRLF1
Inputs: IL27 + CRLF1
Outputs: CRLF1:IL27
Location: cytosol
Interleukin 27 alpha subunit (IL27, IL 27p28) can bind Cytokine receptor like factor 1 (CRLF1). IL27 has greatest homology with Interleukin 11 (IL11) and CRLF1. The IL27:CRLF1 complex is produced in dendritic cells and stimulates Natural Killer (NK) cells, increasing Interleukin 12 and Interleukin 2 induced Interferon gamma (IFNG) production and activation of marker expression.
Experiments with Ba/F3 transfectants indicate that IL27:CRLF1 activates cells expressing Interleukin 6 receptor subunit alpha (IL6R) in addition to the Interleukin 27 receptor subunits WSX1 and gp130. When tested on CD4+ and CD8+ T cells, IL27:CRLF1 induces Interleukin 6 receptor subunit alpha (IL6RA) dependent Signal transducer and activator of transcription 1 alpha/beta (STAT1) and STAT3 phosphorylation (Crabé et al. 2009). This reaction is a Black Box event since we know this complex forms and is secreted but do not know the compartment where dimer formation takes place.
Where:
  CRLF1:IL27 = complex of IL27, CRLF1
Evidence (PubMed): 19933857
Next: step 19

Step 19. CRLF1:IL27 translocates to the extracellular region
Inputs: CRLF1:IL27 [cytosol]
Outputs: Cytokine receptor like factor-1:Interleukin-27 subunit alpha [extracellular region]
Interleukin 27 alpha subunit (IL27,IL27A, IL27p28) and Cytokine like factor 1 (CRLF1) form a secreted complex. Secretion of IL27 was observed in HEK 293 cells transfected with IL27 cDNA in the absence of CRLF1. This may indicate that formation of a complex is not strictly required for IL27 secretion in these cells. Alternatively it could reflect the formation of a complex between IL27 and endogenous CRLF1, which is expressed in HEK 293 cells. The IL27:CRLF1 complex is biologically active (Crabé et al. 2009).
This reaction is a black box event because the mechanism of translocation is unknown.
Where:
  Cytokine receptor like factor-1:Interleukin-27 subunit alpha = complex of CRLF1, IL27
Evidence (PubMed): 19933857

Step 20. IL27RA dimerizes
Inputs: 2 IL27RA
Outputs: 2xIL27RA
Location: plasma membrane
Interleukin-27 receptor subunit alpha (IL27RA, WSX1) can interact with itself. Co-expression in HEK- 293 cells followed by immunoprecipitation with epitope tag antibodies revealed that IL27RA forms homodimers. Immunoblotting for JAK proteins and Interleukin-6 receptor beta (IL6ST, gp130) did not detect these as part of the IL27RA-containing complex (Pradhan et al. 2010).
A deletion mutation has been described to enhance homodimeric Interleukin-27 receptor formation (IL27RA/IL27RA) (Lambert et al. 2011).
Where:
  2xIL27RA = complex of 2 IL27RA
Evidence (PubMed): 21631431, 20363735

Participating genes (11): CANX, CRLF1, EBI3, IL27, IL27RA, IL6ST, JAK1, JAK2, STAT1, STAT3, TYK2